Reaction: 6-methyl-3-hydroxy-octanoyl-ACP (MNXM1092000) + NADP(+) (MNXM5) = 6-methyl-3-oxo-octanoyl-ACP (MNXM1092001) + NADPH (MNXM738702)
Not balanced or not checked.
Compounds:
- 6-methyl-3-hydroxy-octanoyl-ACP (MNXM1092000; biggM:6m3hoACP)
- NADP(+) (MNXM5; chebi:58349), C21H25N7O17P3, charge -3, SMILES NC(=O)C1=CC=C[N+]([C@@H]2O[C@H](COP(=O)([O-])OP(=O)([O-])OC[C@H]3O[C@@H](N4C=NC5=C4N=CN=C5N)[C@H](OP(=O)([O-])[O-])[C@@H]3O)[C@@H](O)[C@H]2O)=C1
- 6-methyl-3-oxo-octanoyl-ACP (MNXM1092001; biggM:6m3oACP)
- NADPH (MNXM738702; chebi:57783), C21H26N7O17P3, charge -4, SMILES NC(=O)C1=CN([C@@H]2O[C@H](COP(=O)([O-])OP(=O)([O-])OC[C@H]3O[C@@H](N4C=NC5=C4N=CN=C5N)[C@H](OP(=O)([O-])[O-])[C@@H]3O)[C@@H](O)[C@H]2O)C=CC1

The same reaction in each source database:
- BiGG: Nicotinamide adenine dinucleotide phosphate + 6-methyl-3-hydroxy-octanoyl-ACP = H+ + Nicotinamide adenine dinucleotide phosphate - reduced + 6-methyl-3-oxo-octanoyl-ACP

Names: 6-methyl-3-oxo-octanoyl-ACP NADP oxidoreductase

Source identifiers: BiGG 6M3OXO
MetaNetX MNXR154103
